# NLGN1(-SSA-SSB) - NRXN1-beta(-SS4) complex
Organism: Rattus norvegicus
Complex Portal accession: CPX-4061
Also called: Neuroligin-Neurexin complex; Neuroligin-1 - Neurexin-1-beta complex; neurexin/neuroligin complex; Neurexin-Neuroligin complex; NLGN1-NRXN1beta complex
Assembly: Heterotetramer

A cell adhesion complex that forms at synaptic clefts and mediates trans-synaptic signaling. Composed by binding of the extracellular domains of two presynaptic neurexin proteins and two postsynaptic neuroligin proteins. Expression of both subunits is regulated by neuronal activity. Required for synaptic differentiation, maturation and maintenance, dendritic spine remodelling and axon arborisation. Possibly required for synapse formation. Mediates bidirectional synaptic signalling and coupling of presynaptic, Ca2+-dependent synaptic vesicle exocytosis (= neurotransmitter release) with postsynaptic neurotransmitter receptor recruitment. Acts as a molecular switch between excitatory and inhibitory synapses: this complex acts primarily, but not exclusively, on GABAergic, inhibitory synapses that mainly release neurotransmitters GABA and glycine. Mainly found in synaptic clefts of the central nervous system but also at neuromuscular junctions (particularly alpha neurexin-containing complexes).

Properties: Heterotetramer composed of 2 neuroligin and 2 neurexin subunits. Each neurexin monomer binds to opposite sites of the central neuroligin dimer in a Ca2+-dependent manner. The effect of Ca2+ on the intermolecular binding is proposed to be allosteric as Ca2+ does not bind directly to neuroligin residues. The subunits bind to each other via the neuroligin ACHE domain and neurexin LNS domains (LNS6 of alpha-neurexins and sole LNS of beta-neurexins). In mammals, there are 3-5 neuroligin genes and 3 neurexin genes. Neuroligin 4 (= neuroligin X) and neuroligin Y have only been characterised in human, with little information available for neuroligin Y. Neuroligin 1 contains 2 splice sites (SSA & SSB), neuroligins 2 & 3 contain 1 splice site (SSA) and neuroligin 4/X probably contains no splice site. Each neurexin gene produces from independent promoters a longer alpha- and a shorter beta neurexin isoform. Alpha-neurexins contain 5 splice sites (SS1-SS5) and beta-neurexins contain 2 splice sites (SS4 & SS5) which leads to almost 4000 potential neurexin variants alone. The most common variants affecting binding and function are restricted to the presence or absence of neuroligin SSB (restricted to neuroligin 1) and neurexin SS4. These combinations are curated in this resource. N-glycosylation of neuroligin SSB (mainly on Asn303 [count based on NLGN1+SSA+SSB]) reduces binding to beta-neurexin SS4 and abolishes binding to alpha-neurexin SS4 as the intermolecular interfaces are proximal to these respective splice insertions.

Gene Ontology: synapse assembly (GO:0007416); protein complex involved in cell-cell adhesion (GO:0098635); cell-cell adhesion involved in synapse maturation (GO:0090125); glutamatergic synapse (GO:0098978); neuromuscular junction (GO:0031594); inhibitory synapse (GO:0060077); calcium-dependent cell-cell adhesion via plasma membrane cell adhesion molecules (GO:0016339); plasma membrane (GO:0005886); excitatory synapse (GO:0060076); GABA-ergic synapse (GO:0098982); neuron to neuron synapse (GO:0098984); positive regulation of synaptic transmission, GABAergic (GO:0032230); positive regulation of synaptic transmission, glutamatergic (GO:0051968); positive regulation of neuromuscular synaptic transmission (GO:1900075); neuron cell-cell adhesion (GO:0007158); maintenance of synapse structure (GO:0099558); synapse maturation (GO:0060074); positive regulation of neuron projection development (GO:0010976); neuron projection morphogenesis (GO:0048812)

Components:
calcium(2+) (CHEBI:29108), 2 copies
Nlgn1 (Neuroligin-1, UniProt Q62765-2), 2 copies
Nrxn1 (Neurexin-1-beta, UniProt Q63373-3), 2 copies

PDB structures: 3BIW
Evidence: physical interaction evidence used in manual assertion (ECO:0000353); intact:EBI-8017700
References: PMID 20510934, PMID 24083347, PMID 18084303, PMID 18006501, PMID 29504935, PMID 18093522, PMID 20543817, PMID 16242404, PMID 17582332